OptFlux repository model iJK849: glutamine synthesis
Organism: an organism that the file does not name
2 reactions.

- ATP C10H12N5O13P3 + glu + Ammonia -> ADP C10H12N5O10P2 + Phosphate + gln in the compartment p. glutamine synthetase, plastid, no gene assigned.
- ATP C10H12N5O13P3 + glu + Ammonia -> ADP C10H12N5O10P2 + Phosphate + gln in the mitochondrion. glutamine synthetase, no gene assigned.